# Lpar4, lysophosphatidic acid receptor 4 (Macaca mulatta)

Lipid-related gene in the LIPID MAPS Proteome Database (LMP013211). Gene ID 302378. UniProt D3ZHA3.

Synonyms: Gpr23; RGD1563686;
Alternate names: lysophosphatidic acid receptor 4; G protein-coupled receptor 23;
Map Location: Xq31
KEGG pathways: Neuroactive ligand-receptor interaction; PI3K-Akt signaling pathway; Rap1 signaling pathway
Reactome pathways: Class A/1 (Rhodopsin-like receptors); G alpha (q) signalling events; GPCR downstream signaling; GPCR ligand binding; Gastrin-CREB signalling pathway via PKC and MAPK; Nucleotide-like (purinergic) receptors; P2Y receptors; Signal Transduction; Signaling by GPCR
GO function: G-protein coupled receptor activity (IEA)
GO component: integral component of membrane (IEA)
Domains: G protein-coupled receptor, rhodopsin-like; GPCR, rhodopsin-like, 7TM